POU5F1B (Homo sapiens): relations recorded in Comparative Toxicogenomics Database
Gene-to-gene relations here were derived automatically, often by joining two papers through a shared chemical. They need not mean that one gene acts on the other.

POU5F1B has its expression controlled by NOG [PMID 27188386].
POU5F1B is affected by (-)-epigallocatechin 3-gallate [PMID 22079256]; BKM120 [PMID 36139627]; S-(1,2-dichlorovinyl)-L-cysteine [PMID 35811015]; all-trans-retinoic acid [PMID 21934132]; belinostat [PMID 26272509, 27188386]; benzo[a]pyrene [PMID 27901495]; dioxygen [PMID 26516004]; dorsomorphin [PMID 27188386]; entinostat [PMID 26272509, 27188386]; methylmercury chloride [PMID 28001369]; panobinostat [PMID 26272509, 27188386]; phenylmercury acetate [PMID 26272509, 27188386]; potassium chromate [PMID 22079256]; sotorasib [PMID 36139627]; trametinib [PMID 36139627]; trichostatin A [PMID 26272509, 27188386]; valproic acid [PMID 23179753, 27188386, 29154799].